Curated chemical-gene interactions, Comparative Toxicogenomics Database
Organism: Homo sapiens

Effects on cell and tissue processes:
- [Ribavirin affects carbohydrate metabolic process] which results in decreased abundance of the compound, in Lung, Cell Line, Tumor (PMID 36529159)

Compound: arabinose 5-phosphate (MeSH C028055)
